Caption: Moco homeostasis in A. thaliana. The entire Moco biosynthetic pathway, from GTP to Moco, is depicted alongside the enzymes involved at each stage. Distinct proteins catalyzing the biosynthesis steps are color-coded for clarity. All known intermediates are sequentially presented across the four key steps of Moco synthesis. The MOT1 and MOT2 proteins facilitate the transport of the molybdate anion into the cytosol, while MOT1.2 mediates Mo transport from the vacuole to the Mo-insertase Cnx1. Prior research has demonstrated interactions between these proteins, as indicated by the two-sided arrow [72]. GTP is converted to cPMP by the Cnx2 and Cnx3 proteins, with the mitochondrial ABC transporter ATM3 shuttling cPMP to the cytosol. MPT-synthase, composed of Cnx6 and Cnx7, transforms cPMP into MPT, with Cnx5 supplying the sulfur. The Cnx1 G-domain activates MPT, converting it into MPT-AMP, which is then transferred to Cnx1E. Finally, Cnx1E incorporates Mo into MPT-AMP and removes AMP to generate the active Moco. For detailed descriptions, refer to the main text
Paper: The Final Step in Molybdenum Cofactor Biosynthesis—A Historical View. Ralf R. Mendel, et al. Molecules. 2024 Sep;29(18). PMC11434336, F10
Pathway figure: Moco homeostasis in A
